Type: protein
Organism: Homo sapiens

Curated causal relations that act on it:
CDK1 (Cyclin-dependent kinase 1) down-regulates the activity of [this protein] by phosphorylation.
  Evidence (PMID 27112295; Homo sapiens): Importantly, we show that CDK1 and CyclinB phosphorylates the N-terminal domain of [this protein], but not the region encompassing the CC or STAN motifs.

Regulated entity: STIL
Identifier: Q15468
Protein name: SCL-interrupting locus protein